Reaction: Arginyl-Arginine [side 1] = Arginyl-Arginine [side 2]
Mass and charge balanced. Transport between compartments.
Compounds:
- Arginyl-Arginine (MNXM744620; biggM:argarg), C12H28N8O3, charge 2, SMILES NC(=[NH2+])NCCC[C@@H](N)C(=O)N[C@@H](CCCNC(N)=[NH2+])C(=O)O

The same reaction in each source database:
- BiGG: Arginyl-Arginine [model boundary] = Arginyl-Arginine [extracellular]

Names: Exchange of ArgArg

Source identifiers: BiGG EX_argarg_e
MetaNetX MNXR156685
